Ligand: 2AG (made or released through Daglb)
Organism: Mus musculus

Receptors in cell-cell communication lists:
1. Cnr1 (Cannabinoid receptor 1): listed by CellChatDB v2; 2-AG signalling; non-protein signaling; PMID 15115777
2. Cnr2 (Cannabinoid receptor 2): listed by CellChatDB v2; 2-AG signalling; non-protein signaling; PMID 15115778
3. Gpr55 (G protein-coupled receptor 55): listed by CellChatDB v2; 2-AG signalling; non-protein signaling; PMID 20298715